Reactions with no subsystem in Escherichia coli (part 1 of 5)
Subsystem of Escherichia_coli_MG1655_HMOs (BioModels MODEL2405300001), a genome-scale metabolic model of Escherichia coli. It holds 668 reactions and 482 genes.

reaction | equation | compartment | EC | gene rule | PMID
1,3-propanediol dehydrogenase | 3-Hydroxypropanal + H+ + Nicotinamide adenine dinucleotide phosphate - reduced <=> 1,3-Propanediol + Nicotinamide adenine dinucleotide phosphate | cytosol | - | NP_417484.1 | -
3 Hydroxyacyl ACPCoA Transacylase | (R)-3-Hydroxyoctanoyl-[acyl-carrier protein] + Coenzyme A <=> Acyl carrier protein + (R)-Hydroxyoctanoyl-CoA | cytosol | - | - | -
Acyl-[acyl-carrier-protein] synthetase  (n-C14:1) | Acyl carrier protein + ATP + Tetradecenoate (n-C14:1) => AMP + Diphosphate + Cis-tetradec-7-enoyl-[acyl-carrier protein] (n-C14:1) | cytosol | 6.2.1.20 | NP_415612.1 or (NP_415612.1 and NP_417313.1) | -
Acyl-(acyl carrier protein):phosphate acyltransferase (C14:1) | H+ + Phosphate + Cis-tetradec-7-enoyl-[acyl-carrier protein] (n-C14:1) => Acyl carrier protein + Tetradecanoyl-phosphate (n-C14:1) | cytosol | - | NP_415608.2 and NP_415612.1 | -
Acyl-[acyl-carrier-protein] synthetase  (n-C16:1) | Acyl carrier protein + ATP + Hexadecenoate (n-C16:1) => AMP + Cis-hexadec-9-enoyl-[acyl-carrier protein] (n-C16:1) + Diphosphate | cytosol | - | NP_415612.1 or (NP_415612.1 and NP_417313.1) | -
Acyl-(acyl carrier protein):phosphate acyltransferase (C16:1) | H+ + Cis-hexadec-9-enoyl-[acyl-carrier protein] (n-C16:1) + Phosphate => Acyl carrier protein + Hexadecanoyl-phosphate (n-C16:1) | cytosol | - | NP_415608.2 and NP_415612.1 | -
Acyl-[acyl-carrier-protein] synthetase  (n-C12:0) | Acyl carrier protein + ATP + Dodecanoate (n-C12:0) => AMP + Dodecanoyl-ACP (n-C12:0ACP) + Diphosphate | cytosol | 6.2.1. | NP_415612.1 or (NP_415612.1 and NP_417313.1) | -
Acyl-(acyl carrier protein):phosphate acyltransferase (C12:0) | Dodecanoyl-ACP (n-C12:0ACP) + H+ + Phosphate => Acyl carrier protein + Dodecanoly-phosphate (n-C12:0) | cytosol | - | NP_415608.2 and NP_415612.1 | -
Acyl-[acyl-carrier-protein] synthetase  (n-C8:0) | Acyl carrier protein + ATP + Octanoate (n-C8:0) => AMP + Octanoyl-ACP (n-C8:0ACP) + Diphosphate | cytosol | 6.2.1. | NP_415612.1 or (NP_415612.1 and NP_417313.1) | -
Fatty-acyl-ACP hydrolase | H2O + Octanoyl-ACP (n-C8:0ACP) => Acyl carrier protein + H+ + Octanoate (n-C8:0) | cytosol | 3.1.2.21 | NP_414938.1 | -
Fatty-acid--CoA ligase (octanoate) | ATP + Coenzyme A + Octanoate (n-C8:0) => AMP + Octanoyl-CoA (n-C8:0CoA) + Diphosphate | cytosol | 6.2.1.3 | - | -
Acyl-CoA dehydrogenase (octanoyl-CoA) | Nicotinamide adenine dinucleotide + Octanoyl-CoA (n-C8:0CoA) <=> H+ + Nicotinamide adenine dinucleotide - reduced + Trans-Oct-2-enoyl-CoA | cytosol | 1.3.99.3 | NP_414756.2 | -
Fatty-acid-CoA thioesterase (octanoate) | H2O + Octanoyl-CoA (n-C8:0CoA) => Coenzyme A + H+ + Octanoate (n-C8:0) | cytosol | - | NP_414986.1 | -
Acyl-phosphate:glycerol-3-phosphate acyltransferase (C12:0) | Dodecanoly-phosphate (n-C12:0) + Glycerol 3-phosphate => 1-dodecanoyl-sn-glycerol 3-phosphate + H+ + Phosphate | cytosol | - | NP_417531.1 | -
1-tetradecanoyl-sn-glycerol 3-phosphate O-acyltransferase (n-C12:0) | 1-dodecanoyl-sn-glycerol 3-phosphate + Dodecanoyl-ACP (n-C12:0ACP) => Acyl carrier protein + 1,2-didodecanoyl-sn-glycerol 3-phosphate | cytosol | 2.3.1.51 | NP_417490.1 | -
CDP-diacylglycerol synthetase (n-C12:0) | CTP + H+ + 1,2-didodecanoyl-sn-glycerol 3-phosphate => CDP-1,2-didodecanoylglycerol + Diphosphate | cytosol | 2.7.7.41 | NP_414717.2 or NP_415927.1 | -
CDP-Diacylglycerol pyrophostatase (n-C12:0) | CDP-1,2-didodecanoylglycerol + H2O => CMP + 2 H+ + 1,2-didodecanoyl-sn-glycerol 3-phosphate | cytosol | 3.6.1.26 | NP_418353.1 | -
Phosphatidate phosphatase (n-C12:0) | H2O + 1,2-didodecanoyl-sn-glycerol 3-phosphate => 1,2-Diacyl-sn-glycerol (didodecanoyl, n-C12:0) + Phosphate | cytosol | - | NP_415794.1 | -
Diacylglycerol kinase (n-C12:0) | 1,2-Diacyl-sn-glycerol (didodecanoyl, n-C12:0) + ATP => ADP + H+ + 1,2-didodecanoyl-sn-glycerol 3-phosphate | cytosol | - | NP_418466.1 | -
Phosphatidylglycerol synthase (n-C12:0) | CDP-1,2-didodecanoylglycerol + Glycerol 3-phosphate => CMP + H+ + Phosphatidylglycerophosphate (didodecanoyl, n-C12:0) | cytosol | 2.7.8.5 | NP_416422.1 | -
Phosphatidylglycerol phosphate phosphatase (n-C14:0) | H2O + Phosphatidylglycerophosphate (didodecanoyl, n-C12:0) => Phosphatidylglycerol (didodecanoyl, n-C12:0) + Phosphate | cytosol | 3.1.3.27 | NP_414952.1 or NP_415794.1 | -
Phosphatidylserine syntase (n-C12:0) | CDP-1,2-didodecanoylglycerol + L-Serine => CMP + H+ + Phosphatidylserine (didodecanoyl, n-C12:0) | cytosol | 2.7.8.8 | NP_417080.4 | -
Phosphatidylserine decarboxylase (n-C12:0) | H+ + Phosphatidylserine (didodecanoyl, n-C12:0) => CO2 + Phosphatidylethanolamine (didodecanoyl, n-C12:0) | cytosol | 4.1.1.65 | NP_418584.1 | -
Acylphosphatase (C12:0) | Dodecanoly-phosphate (n-C12:0) + H2O => Dodecanoate (n-C12:0) + 2 H+ + Phosphate | cytosol | - | NP_415488.1 | -
2-acyl-glycerophospho-ethanolamine acyltransferase (n-C12:0) | 2-Acyl-sn-glycero-3-phosphoethanolamine (n-C12:0) + ATP + Dodecanoate (n-C12:0) => AMP + Phosphatidylethanolamine (didodecanoyl, n-C12:0) + Diphosphate | cytosol | - | NP_417313.1 | -
2-acyl-glycerophospho-glycerol acyltransferase (n-C12:0) | 2-Acyl-sn-glycero-3-phosphoglycerol (n-C12:0) + ATP + Dodecanoate (n-C12:0) => AMP + Phosphatidylglycerol (didodecanoyl, n-C12:0) + Diphosphate | cytosol | - | NP_417313.1 | -
Fatty-acyl-ACP hydrolase | Dodecanoyl-ACP (n-C12:0ACP) + H2O => Acyl carrier protein + Dodecanoate (n-C12:0) + H+ | cytosol | 3.1.2.21 | NP_414938.1 | -
Fatty acid biosynthesis (n-C14:1) | Dodecanoyl-ACP (n-C12:0ACP) + 2 H+ + Malonyl-[acyl-carrier protein] + Nicotinamide adenine dinucleotide phosphate - reduced => Acyl carrier protein + CO2 + H2O + Nicotinamide adenine dinucleotide phosphate + Cis-tetradec-7-enoyl-[acyl-carrier protein] (n-C14:1) | cytosol | - | NP_416921.4 | -
1-tetradec-7-enoyl-sn-glycerol 3-phosphate O-acyltransferase (n-C14:1) | 1-tetradec-7-enoyl-sn-glycerol 3-phosphate + Cis-tetradec-7-enoyl-[acyl-carrier protein] (n-C14:1) => Acyl carrier protein + 1,2-ditetradec-7-enoyl-sn-glycerol 3-phosphate | cytosol | 2.3.1.51 | NP_417490.1 | -
CDP-diacylglycerol synthetase (n-C14:1) | CTP + H+ + 1,2-ditetradec-7-enoyl-sn-glycerol 3-phosphate => CDP-1,2-ditetradec-7-enoylglycerol + Diphosphate | cytosol | 2.7.7.41 | NP_414717.2 or NP_415927.1 | -
CDP-Diacylglycerol pyrophostatase (n-C14:1) | CDP-1,2-ditetradec-7-enoylglycerol + H2O => CMP + 2 H+ + 1,2-ditetradec-7-enoyl-sn-glycerol 3-phosphate | cytosol | 3.6.1.26 | NP_418353.1 | -
Phosphatidate phosphatase (n-C14:1) | H2O + 1,2-ditetradec-7-enoyl-sn-glycerol 3-phosphate => 1,2-Diacyl-sn-glycerol (ditetradec-7-enoyl, n-C14:1) + Phosphate | cytosol | - | NP_415794.1 | -
Diacylglycerol kinase (n-C14:1) | 1,2-Diacyl-sn-glycerol (ditetradec-7-enoyl, n-C14:1) + ATP => ADP + H+ + 1,2-ditetradec-7-enoyl-sn-glycerol 3-phosphate | cytosol | - | NP_418466.1 | -
Phosphatidylglycerol synthase (n-C14:1) | CDP-1,2-ditetradec-7-enoylglycerol + Glycerol 3-phosphate => CMP + H+ + Phosphatidylglycerophosphate (ditetradec-7-enoyl, n-C14:1) | cytosol | - | NP_416422.1 | -
Phosphatidylglycerol phosphate phosphatase (n-C14:1) | H2O + Phosphatidylglycerophosphate (ditetradec-7-enoyl, n-C14:1) => Phosphatidylglycerol (ditetradec-7-enoyl, n-C14:1) + Phosphate | cytosol | - | NP_414952.1 or NP_415794.1 | -
Phosphatidylserine syntase (n-C14:1) | CDP-1,2-ditetradec-7-enoylglycerol + L-Serine => CMP + H+ + Phosphatidylserine (ditetradec-7-enoyl, n-C14:1) | cytosol | - | NP_417080.4 | -
Phosphatidylserine decarboxylase (n-C14:1) | H+ + Phosphatidylserine (ditetradec-7-enoyl, n-C14:1) => CO2 + Phosphatidylethanolamine (ditetradec-7-enoyl, n-C14:1) | cytosol | - | NP_418584.1 | -
Fatty-acyl-ACP hydrolase | H2O + Cis-tetradec-7-enoyl-[acyl-carrier protein] (n-C14:1) => Acyl carrier protein + H+ + Tetradecenoate (n-C14:1) | cytosol | 3.1.2.14 | NP_414938.1 | -
2-acyl-glycerophospho-ethanolamine acyltransferase (n-C14:1) | 2-Acyl-sn-glycero-3-phosphoethanolamine (n-C14:1) + ATP + Tetradecenoate (n-C14:1) => AMP + Phosphatidylethanolamine (ditetradec-7-enoyl, n-C14:1) + Diphosphate | cytosol | - | NP_417313.1 | -
2-acyl-glycerophospho-glycerol acyltransferase (n-C14:1) | 2-Acyl-sn-glycero-3-phosphoglycerol (n-C14:1) + ATP + Tetradecenoate (n-C14:1) => AMP + Phosphatidylglycerol (ditetradec-7-enoyl, n-C14:1) + Diphosphate | cytosol | - | NP_417313.1 | -
Glycerol-3-phosphate acyltransferase (C14:1) | Glycerol 3-phosphate + Cis-tetradec-7-enoyl-[acyl-carrier protein] (n-C14:1) => 1-tetradec-7-enoyl-sn-glycerol 3-phosphate + Acyl carrier protein | cytosol | 2.3.1.15 | NP_418465.4 or (NP_415612.1 and NP_418465.4) | -
Glycerol-3-phosphate acyltransferase (C12:0) | Dodecanoyl-ACP (n-C12:0ACP) + Glycerol 3-phosphate => 1-dodecanoyl-sn-glycerol 3-phosphate + Acyl carrier protein | cytosol | 2.3.1.15 | NP_418465.4 or (NP_415612.1 and NP_418465.4) | -
Acyl-phosphate:glycerol-3-phosphate acyltransferase (C16:1) | Glycerol 3-phosphate + Hexadecanoyl-phosphate (n-C16:1) => 1-hexadec-9-enoyl-sn-glycerol 3-phosphate + H+ + Phosphate | cytosol | - | NP_417531.1 | -
1-hexadec-7-enoyl-sn-glycerol 3-phosphate O-acyltransferase (n-C16:1) | 1-hexadec-9-enoyl-sn-glycerol 3-phosphate + Cis-hexadec-9-enoyl-[acyl-carrier protein] (n-C16:1) => Acyl carrier protein + 1,2-dihexadec-9-enoyl-sn-glycerol 3-phosphate | cytosol | 2.3.1.51 | NP_417490.1 | -
CDP-diacylglycerol synthetase (n-C16:1) | CTP + H+ + 1,2-dihexadec-9-enoyl-sn-glycerol 3-phosphate => CDP-1,2-dihexadec-9-enoylglycerol + Diphosphate | cytosol | 2.7.7.41 | NP_414717.2 or NP_415927.1 | -
CDP-Diacylglycerol pyrophostatase (n-C16:1) | CDP-1,2-dihexadec-9-enoylglycerol + H2O => CMP + 2 H+ + 1,2-dihexadec-9-enoyl-sn-glycerol 3-phosphate | cytosol | 3.6.1.26 | NP_418353.1 | -
Phosphatidate phosphatase (n-C16:1) | H2O + 1,2-dihexadec-9-enoyl-sn-glycerol 3-phosphate => 1,2-Diacyl-sn-glycerol (dihexadec-9-enoyl, n-C16:1) + Phosphate | cytosol | - | NP_415794.1 | -
Diacylglycerol kinase (n-C16:1) | 1,2-Diacyl-sn-glycerol (dihexadec-9-enoyl, n-C16:1) + ATP => ADP + H+ + 1,2-dihexadec-9-enoyl-sn-glycerol 3-phosphate | cytosol | - | NP_418466.1 | -
Phosphatidylglycerol synthase (n-C16:1) | CDP-1,2-dihexadec-9-enoylglycerol + Glycerol 3-phosphate => CMP + H+ + Phosphatidylglycerophosphate (dihexadec-9-enoyl, n-C16:1) | cytosol | 2.7.8.5 | NP_416422.1 | -
Phosphatidylglycerol phosphate phosphatase (n-C16:1) | H2O + Phosphatidylglycerophosphate (dihexadec-9-enoyl, n-C16:1) => Phosphatidylglycerol (dihexadec-9-enoyl, n-C16:1) + Phosphate | cytosol | 3.1.3.27 | NP_414952.1 or NP_415794.1 | -
Phosphatidylserine syntase (n-C16:1) | CDP-1,2-dihexadec-9-enoylglycerol + L-Serine => CMP + H+ + Phosphatidylserine (dihexadec-9-enoyl, n-C16:1) | cytosol | 2.7.8.8 | NP_417080.4 | -
Phosphatidylserine decarboxylase (n-C16:1) | H+ + Phosphatidylserine (dihexadec-9-enoyl, n-C16:1) => CO2 + Phosphatidylethanolamine (dihexadec-9enoyl, n-C16:1) | cytosol | 4.1.1.65 | NP_418584.1 | -
Acylphosphatase (C16:1) | H2O + Hexadecanoyl-phosphate (n-C16:1) => 2 H+ + Hexadecenoate (n-C16:1) + Phosphate | cytosol | - | NP_415488.1 | -
2-acyl-glycerophospho-ethanolamine acyltransferase (n-C16:1) | 2-Acyl-sn-glycero-3-phosphoethanolamine (n-C16:1) + ATP + Hexadecenoate (n-C16:1) => AMP + Phosphatidylethanolamine (dihexadec-9enoyl, n-C16:1) + Diphosphate | cytosol | - | NP_417313.1 | -
2-acyl-glycerophospho-glycerol acyltransferase (n-C16:1) | 2-Acyl-sn-glycero-3-phosphoglycerol (n-C16:1) + ATP + Hexadecenoate (n-C16:1) => AMP + Phosphatidylglycerol (dihexadec-9-enoyl, n-C16:1) + Diphosphate | cytosol | - | NP_417313.1 | -
Fatty-acyl-ACP hydrolase | H2O + Cis-hexadec-9-enoyl-[acyl-carrier protein] (n-C16:1) => Acyl carrier protein + H+ + Hexadecenoate (n-C16:1) | cytosol | 3.1.2.14 | NP_414938.1 | -
Glycerol-3-phosphate acyltransferase (C16:1) | Glycerol 3-phosphate + Cis-hexadec-9-enoyl-[acyl-carrier protein] (n-C16:1) => 1-hexadec-9-enoyl-sn-glycerol 3-phosphate + Acyl carrier protein | cytosol | 2.3.1.15 | NP_418465.4 or (NP_415612.1 and NP_418465.4) | -
Acyl-phosphate:glycerol-3-phosphate acyltransferase (C14:1) | Glycerol 3-phosphate + Tetradecanoyl-phosphate (n-C14:1) => 1-tetradec-7-enoyl-sn-glycerol 3-phosphate + H+ + Phosphate | cytosol | - | NP_417531.1 | -
Acylphosphatase (C14:1) | H2O + Tetradecanoyl-phosphate (n-C14:1) => 2 H+ + Phosphate + Tetradecenoate (n-C14:1) | cytosol | - | NP_415488.1 | -
3R  3 Hydroxyacyl CoANADP oxidoreductase | 3-Oxooctanoyl-CoA + H+ + Nicotinamide adenine dinucleotide phosphate - reduced <=> (R)-Hydroxyoctanoyl-CoA + Nicotinamide adenine dinucleotide phosphate | cytosol | 1.1.1.36 | - | -
P-aminobenzoyl-glutamate hydrolase | 4-aminobenzoyl-glutamate + H2O <=> 4-Aminobenzoate + L-Glutamate | cytosol | - | NP_415853.1 and NP_415854.4 | -
Gamma glutamyl putrescine synthase | ATP + L-Glutamate + Putrescine => ADP + Gamma-glutamyl-putrescine + H+ + Phosphate | cytosol | 6.3.1.11 | NP_415813.4 | -
Gamma glutamyl putrescine oxidase | Gamma-glutamyl-putrescine + H2O + O2 => Gamma-glutamyl-gamma-butyraldehyde + Hydrogen peroxide + Ammonium | cytosol | - | NP_415817.1 | -
Biomass reaction | 0.000223 10-Formyltetrahydrofolate + 0.513689 L-Alanine + 0.000223 S-Adenosyl-L-methionine + 0.295792 L-Arginine + 0.241055 L-Asparagine + 0.241055 L-Aspartate + 54.1248 ATP + 0.005205 Calcium + 0.005205 Chloride + 0.000576 Coenzyme A + 0.0001 Co2+ + 0.133508 CTP + 0.000709 Copper + 0.09158 L-Cysteine + 0.026166 DATP + 0.027017 DCTP + 0.027017 DGTP + 0.026166 DTTP + 0.000223 Flavin adenine dinucleotide oxidized + 0.006715 Fe2+ + 0.007808 Iron (Fe3+) + 0.26316 L-Glutamine + 0.26316 L-Glutamate + 0.612638 Glycine + 0.215096 GTP + 48.6015 H2O + 0.094738 L-Histidine + 0.290529 L-Isoleucine + 0.195193 Potassium + 0.450531 L-Leucine + 0.343161 L-Lysine + 0.153686 L-Methionine + 0.008675 Magnesium + 0.000223 5,10-Methylenetetrahydrofolate + 0.000691 Manganese + 0.0001 Menaquinol 8 + 0.001831 Nicotinamide adenine dinucleotide + 0.000447 Nicotinamide adenine dinucleotide phosphate + 0.185265 L-Phenylalanine + 0.221055 L-Proline + 0.000223 Pyridoxal 5'-phosphate + 0.000223 Riboflavin C17H20N4O6 + 0.215792 L-Serine + 0.004338 Sulfate + 0.000223 5,6,7,8-Tetrahydrofolate + 0.000223 Thiamine diphosphate + 0.253687 L-Threonine + 0.056843 L-Tryptophan + 0.137896 L-Tyrosine + 0.1 Undecaprenyl-diphospho-N-acetylmuramoyl-(N-acetylglucosamine)-L-ala-D-glu-meso-2,6-diaminopimeloyl-D-ala-D-ala + 0.144104 UTP + 0.423162 L-Valine + 0.000341 Zinc => 53.95 ADP + 53.95 H+ + 53.9457 Phosphate + 0.773903 Diphosphate | cytosol | - | - | -
4-hydroxy-L-threonine aldolase | 4-Hydroxy-L-threonine <=> Glycolaldehyde + Glycine | cytosol | - | NP_415391.1 | -
2-dehydro-3-deoxy-D-arabinonate Aldolase | 2-dehydro-3-deoxy-D-arabinonate <=> Glycolaldehyde + Pyruvate | cytosol | - | NP_414802.2 or NP_418718.4 | -
L 3 aminoisobutyrate transaminase | L-Alanine + (S)-Methylmalonate semialdehyde <=> L-3-Amino-isobutanoate + Pyruvate | cytosol | - | - | -
Acetolactate synthase | H+ + Pyruvate + Thiamine diphosphate => CO2 + Hydroxy ethyl Thiamin diphosphate | cytosol | 2.2.1.6 | - | -
Isoleucine biosynthesi step i | 2-Oxobutanoate + Hydroxy ethyl Thiamin diphosphate => (S)-2-Aceto-2-hydroxybutanoate + Thiamine diphosphate | cytosol | - | NP_414620.1 and YP_025294.2 | -
Ketol-acid reductoisomerase (2-Acetolactate) | (S)-2-Aceto-2-hydroxybutanoate + H+ + Nicotinamide adenine dinucleotide phosphate - reduced <=> (R)-2,3-Dihydroxy-3-methylpentanoate + Nicotinamide adenine dinucleotide phosphate | cytosol | 1.1.1.86 | NP_418222.1 | -
2-oxoglutarate decarboxylase | 2-Oxoglutarate + H+ + Thiamine diphosphate => CO2 + Succinate semialdehyde-thiamin diphosphate anion | cytosol | 4.1.1.71 | NP_416767.1 | -
2-succinyl-6-hydroxy-2,4-cyclohexadiene 1-carboxylate synthase | Isochorismate + Succinate semialdehyde-thiamin diphosphate anion => 2-Succinyl-6-hydroxy-2,4-cyclohexadiene-1-carboxylate + Pyruvate + Thiamine diphosphate | cytosol | - | NP_416767.1 | -
2 aminoethylphosphonate pyruvate transaminase | 2-Aminoethylphosphonate + Pyruvate <=> L-Alanine + Phosphonoacetaldehyde + H+ | cytosol | - | - | -
Alanine transaminase | L-Alanine + Pyridoxal 5'-phosphate => Pyridoxamine 5'-phosphate + Pyruvate | cytosol | - | NP_415391.1 or NP_417046.1 | -
Dihydrodipicolinate synthase | L-Aspartate 4-semialdehyde + Pyruvate => 2,3-Dihydrodipicolinate + 2 H2O + H+ | cytosol | - | NP_416973.1 | -
Dihydrodipicolinate reductase (NADPH) | 2,3-Dihydrodipicolinate + H+ + Nicotinamide adenine dinucleotide phosphate - reduced => Nicotinamide adenine dinucleotide phosphate + 2,3,4,5-Tetrahydrodipicolinate | cytosol | 1.3.1.26 | NP_414572.1 | -
Pyruvate dehydrogenase | Coenzyme A + Nicotinamide adenine dinucleotide + Pyruvate => Acetyl-CoA + CO2 + Nicotinamide adenine dinucleotide - reduced | cytosol | 1.2.1.51, 1.2.4.1, 1.8.1.4, 2.3.1.12 | (NP_414656.1 and NP_414658.1) or (NP_414656.1 and NP_414657.1 and NP_414658.1) | -
AAAN | Acetaldehyde + Acetyl-CoA + H+ + Nicotinamide adenine dinucleotide - reduced <=> S-acetoin + Coenzyme A + Nicotinamide adenine dinucleotide | cytosol | - | - | -
Acetyl-CoA C-acyltransferase (hexanoyl-CoA) (r) | Acetyl-CoA + Hexanoyl-CoA (n-C6:0CoA) <=> 3-Oxooctanoyl-CoA + Coenzyme A | cytosol | 2.3.1.9 | NP_416844.1 or YP_026272.1 | -
3-ketoacyl-CoA thiolase | 3-Oxooctanoyl-CoA + Coenzyme A => Acetyl-CoA + Hexanoyl-CoA (n-C6:0CoA) | cytosol | - | NP_416844.1 or YP_026272.1 | -
Acetyl-CoA C-acyltransferase (decanoyl-CoA) (r) | Acetyl-CoA + Decanoyl-CoA (n-C10:0CoA) <=> 3-Oxododecanoyl-CoA + Coenzyme A | cytosol | 2.3.1.9 | NP_416844.1 or YP_026272.1 | -
3-ketoacyl-CoA thiolase | 3-Oxododecanoyl-CoA + Coenzyme A => Acetyl-CoA + Decanoyl-CoA (n-C10:0CoA) | cytosol | - | NP_416844.1 or YP_026272.1 | -
Acetyl-CoA acyltransferase (hexadecanoyl-CoA), (r) | 3-Oxooctadecanoyl-CoA + Coenzyme A <=> Acetyl-CoA + Palmitoyl-CoA (n-C16:0CoA) | cytosol | - | NP_416844.1 or YP_026272.1 | -
Acetyl-CoA:oxalate CoA-transferase | Acetyl-CoA + Oxalate <=> Acetate + Oxalyl-CoA | cytosol | - | NP_416872.4 | -
Formyl-CoA Transferase | Formyl-CoA(4-) + Oxalate <=> Formate + Oxalyl-CoA | cytosol | 2.8.3.16 | NP_416875.1 | -
GAR transformylase-T | ATP + Formate + N1-(5-Phospho-D-ribosyl)glycinamide => ADP + N2-Formyl-N1-(5-phospho-D-ribosyl)glycinamide + H+ + Phosphate | cytosol | 2.1.2.- | NP_416363.1 | -
Phosphoribosylformylglycinamidine synthase | ATP + N2-Formyl-N1-(5-phospho-D-ribosyl)glycinamide + L-Glutamine + H2O => ADP + 2-(Formamido)-N1-(5-phospho-D-ribosyl)acetamidine + L-Glutamate + 2 H+ + Phosphate | cytosol | 6.3.5.3 | YP_026170.1 | -
Phosphoribosylaminoimidazole synthase | ATP + 2-(Formamido)-N1-(5-phospho-D-ribosyl)acetamidine => ADP + 5-amino-1-(5-phospho-D-ribosyl)imidazole + H+ + Phosphate | cytosol | 6.3.3.1 | NP_416994.1 | -
4 amino 5 hydroxymethyl 2 methylpyrimidine synthetase | 5-amino-1-(5-phospho-D-ribosyl)imidazole + H2O => 4-Amino-5-hydroxymethyl-2-methylpyrimidine + Glycolaldehyde + 0.5 O2 + Phosphate | cytosol | - | NP_416718.1 | -
Hydroxymethylpyrimidine kinase (ATP) | 4-Amino-5-hydroxymethyl-2-methylpyrimidine + ATP => 4-Amino-2-methyl-5-phosphomethylpyrimidine + ADP + H+ | cytosol | 2.7.1.49 | NP_416606.1 or NP_416913.1 | -
Phosphomethylpyrimidine kinase | 4-Amino-2-methyl-5-phosphomethylpyrimidine + ATP => 2-Methyl-4-amino-5-hydroxymethylpyrimidine diphosphate + ADP | cytosol | 2.7.4.7 | NP_416606.1 | -
2-Methyl-4-amino-5-hydroxymethylpyrimidine diphosphatase | 2-Methyl-4-amino-5-hydroxymethylpyrimidine diphosphate + H2O => 4-Amino-2-methyl-5-phosphomethylpyrimidine + H+ + Phosphate | cytosol | - | NP_414980.2 or NP_415652.1 | -
Phosphoribosylaminoimidazole carboxylase | 5-amino-1-(5-phospho-D-ribosyl)imidazole + ATP + Bicarbonate => 5-phosphoribosyl-5-carboxyaminoimidazole + ADP + H+ + Phosphate | cytosol | 6.3.4.18 | NP_415055.1 | -
4-amino-2-methyl-5-phosphomethylpyrimidine synthetase | 5-amino-1-(5-phospho-D-ribosyl)imidazole + H2O + Nicotinamide adenine dinucleotide => 4-Amino-2-methyl-5-phosphomethylpyrimidine + 2 Formate + 3 H+ + Nicotinamide adenine dinucleotide - reduced | cytosol | - | NP_418422.1 | -
Acetyl-CoA:butyrate-CoA transferase | Acetyl-CoA + Butyrate (n-C4:0) => Acetate + Butanoyl-CoA | cytosol | 2.8.3.8 | NP_416725.1 and NP_416726.1 | -
Glucosamine-1-phosphate N-acetyltransferase | Acetyl-CoA + D-Glucosamine 1-phosphate => N-Acetyl-D-glucosamine 1-phosphate + Coenzyme A + H+ | cytosol | 2.3.1.157, 2.3.1.4 | NP_418186.1 | -
UDP-N-acetylglucosamine diphosphorylase | N-Acetyl-D-glucosamine 1-phosphate + H+ + UTP => Diphosphate + UDP-N-acetyl-D-glucosamine | cytosol | 2.7.7.23 | NP_418186.1 | -
Glycine betaine CoA C acetyltransferase | Coenzyme A + 3 dehydrocarnitine coenzyme A <=> Acetyl-CoA + Glycine betaine coenzyme A | cytosol | - | - | -
Acetyl-CoA:hexanoate-CoA transferase | Acetyl-CoA + Hexanoate (n-C6:0) => Acetate + Hexanoyl-CoA (n-C6:0CoA) | cytosol | 2.8.3.8 | NP_416725.1 and NP_416726.1 | -
Acyl-CoA dehydrogenase (hexanoyl-CoA) | H+ + Trans-Hex-2-enoyl-CoA + Nicotinamide adenine dinucleotide - reduced <=> Hexanoyl-CoA (n-C6:0CoA) + Nicotinamide adenine dinucleotide | cytosol | 1.3.1.44 | NP_414756.2 | -
Acyl-CoA dehydrogenase (hexanoyl-CoA) | Flavin adenine dinucleotide oxidized + Hexanoyl-CoA (n-C6:0CoA) <=> Flavin adenine dinucleotide reduced + Trans-Hex-2-enoyl-CoA | cytosol | 1.3.99.3 | NP_414756.2 | -
Fatty-acid-CoA thioesterase (hexanoate) | H2O + Hexanoyl-CoA (n-C6:0CoA) => Coenzyme A + H+ + Hexanoate (n-C6:0) | cytosol | - | NP_414986.1 | -
B-ketoacyl synthetase (octadecanoate) | Acetyl-CoA + 23 H+ + 8 Malonyl CoA + 16 Nicotinamide adenine dinucleotide phosphate - reduced => 8 CO2 + 9 Coenzyme A + 7 H2O + 16 Nicotinamide adenine dinucleotide phosphate + Octadecanoate (n-C18:0) | cytosol | 2.3.1.41 | NP_416921.4 | -
2-acyl-glycerophospho-ethanolamine acyltransferase (n-C18:0) | 2-Acyl-sn-glycero-3-phosphoethanolamine (n-C18:0) + ATP + Octadecanoate (n-C18:0) => AMP + Phosphatidylethanolamine (dioctadecanoyl, n-C18:0) + Diphosphate | cytosol | 2.3.1.40 | NP_417313.1 | -
2-acyl-glycerophospho-glycerol acyltransferase (n-C18:0) | 2-Acyl-sn-glycero-3-phosphoglycerol (n-C18:0) + ATP + Octadecanoate (n-C18:0) => AMP + Phosphatidylglycerol (dioctadecanoyl, n-C18:0) + Diphosphate | cytosol | - | NP_417313.1 | -
B-ketoacyl synthetase (n-C18:1) | Acetyl-CoA + 22 H+ + 8 Malonyl CoA + 15 Nicotinamide adenine dinucleotide phosphate - reduced => 8 CO2 + 9 Coenzyme A + 7 H2O + 15 Nicotinamide adenine dinucleotide phosphate + Octadecenoate (n-C18:1) | cytosol | - | NP_416921.4 | -
2-acyl-glycerophospho-ethanolamine acyltransferase (n-C18:1) | 2-Acyl-sn-glycero-3-phosphoethanolamine (n-C18:1) + ATP + Octadecenoate (n-C18:1) => AMP + Phosphatidylethanolamine (dioctadec-11-enoyl, n-C18:1) + Diphosphate | cytosol | - | NP_417313.1 | -
2-acyl-glycerophospho-glycerol acyltransferase (n-C18:1) | 2-Acyl-sn-glycero-3-phosphoglycerol (n-C18:1) + ATP + Octadecenoate (n-C18:1) => AMP + Phosphatidylglycerol (dioctadec-11-enoyl, n-C18:1) + Diphosphate | cytosol | - | NP_417313.1 | -
B-ketoacyl synthetase (n-C14:0) | Acetyl-CoA + 17 H+ + 6 Malonyl CoA + 12 Nicotinamide adenine dinucleotide phosphate - reduced => 6 CO2 + 7 Coenzyme A + 5 H2O + 12 Nicotinamide adenine dinucleotide phosphate + Tetradecanoate (n-C14:0) | cytosol | 2.3.1.41 | NP_416921.4 | -
2-acyl-glycerophospho-ethanolamine acyltransferase (n-C14:0) | 2-Acyl-sn-glycero-3-phosphoethanolamine (n-C14:0) + ATP + Tetradecanoate (n-C14:0) => AMP + Phosphatidylethanolamine (ditetradecanoyl, n-C14:0) + Diphosphate | cytosol | - | NP_417313.1 | -
2-acyl-glycerophospho-glycerol acyltransferase (n-C14:0) | 2-Acyl-sn-glycero-3-phosphoglycerol (n-C14:0) + ATP + Tetradecanoate (n-C14:0) => AMP + Phosphatidylglycerol (ditetradecanoyl, n-C14:0) + Diphosphate | cytosol | - | NP_417313.1 | -
B-ketoacyl synthetase (n-C16:1) | Acetyl-CoA + 19 H+ + 7 Malonyl CoA + 13 Nicotinamide adenine dinucleotide phosphate - reduced => 7 CO2 + 8 Coenzyme A + 6 H2O + Hexadecenoate (n-C16:1) + 13 Nicotinamide adenine dinucleotide phosphate | cytosol | - | NP_416921.4 | -
B-ketoacyl synthetase (palmitate, n-C16:0) | Acetyl-CoA + 20 H+ + 7 Malonyl CoA + 14 Nicotinamide adenine dinucleotide phosphate - reduced => 7 CO2 + 8 Coenzyme A + 6 H2O + Hexadecanoate (n-C16:0) + 14 Nicotinamide adenine dinucleotide phosphate | cytosol | 2.3.1.41, 2.3.1.85 | NP_416921.4 | -
2-acyl-glycerophospho-ethanolamine acyltransferase (n-C16:0) | 2-Acyl-sn-glycero-3-phosphoethanolamine (n-C16:0) + ATP + Hexadecanoate (n-C16:0) => AMP + Phosphatidylethanolamine (dihexadecanoyl, n-C16:0) + Diphosphate | cytosol | 2.3.1.40 | NP_417313.1 | -
2-acyl-glycerophospho-glycerol acyltransferase (n-C16:0) | 2-Acyl-sn-glycero-3-phosphoglycerol (n-C16:0) + ATP + Hexadecanoate (n-C16:0) => AMP + Phosphatidylglycerol (dihexadecanoyl, n-C16:0) + Diphosphate | cytosol | - | NP_417313.1 | -
Glycine betaine CoA thioesterase | Glycine betaine coenzyme A + H2O => Coenzyme A + Glycine betaine + H+ | cytosol | - | - | -
Glycine betaine demethylase | Glycine betaine + H2O + O2 => N,N-Dimethylglycine + Formaldehyde + Hydrogen peroxide | cytosol | - | - | -
Dimethylglycine dehydrogenase | N,N-Dimethylglycine + H2O + Nicotinamide adenine dinucleotide <=> Formaldehyde + H+ + Nicotinamide adenine dinucleotide - reduced + Sarcosine | cytosol | - | NP_415393.1 and NP_416316.1 | -
Acyl-CoA dehydrogenase (hexadecanoyl-CoA) | Nicotinamide adenine dinucleotide + Palmitoyl-CoA (n-C16:0CoA) <=> H+ + Trans-Hexadec-2-enoyl-CoA + Nicotinamide adenine dinucleotide - reduced | cytosol | - | NP_414756.2 | -
3-cis-2-trans-enoyl-CoA isomerase | Hexadecenoyl-CoA (n-C16:1CoA) <=> Trans-Hexadec-2-enoyl-CoA | cytosol | 5.3.3.8 | NP_418288.1 | -
Acyl-CoA dehydrogenase (decanoyl-CoA) | Decanoyl-CoA (n-C10:0CoA) + Nicotinamide adenine dinucleotide => Trans-Dec-2-enoyl-CoA + H+ + Nicotinamide adenine dinucleotide - reduced | cytosol | 1.3.99.3 | NP_414756.2 | -
Acyl-CoA dehydrogenase (decanoyl-CoA) | Decanoyl-CoA (n-C10:0CoA) + Flavin adenine dinucleotide oxidized <=> Trans-Dec-2-enoyl-CoA + Flavin adenine dinucleotide reduced | cytosol | 1.3.99.3 | NP_414756.2 | -
Fatty-acid-CoA thioesterase (decanoate) | Decanoyl-CoA (n-C10:0CoA) + H2O => Coenzyme A + Decanoate (n-C10:0) + H+ | cytosol | 3.1.2.2 | NP_414986.1 | -
Fatty acid synthase  n C120 | Decanoate (n-C10:0) + 3 H+ + Malonyl CoA + 2 Nicotinamide adenine dinucleotide phosphate - reduced => CO2 + Coenzyme A + Dodecanoate (n-C12:0) + H2O + 2 Nicotinamide adenine dinucleotide phosphate | cytosol | 2.3.1.85 | - | -
Pyruvate flavodoxin oxidoreductase | Coenzyme A + Flavodoxin (oxidized) - obsolete + H+ + Pyruvate => Acetyl-CoA + CO2 + Flavodoxin (reduced) - obsolete | cytosol | 1.2.7.-, 1.2.7.1 | (NP_415210.1 and NP_415896.1) or (NP_415896.1 and NP_417371.1) | -